Malathion
Bombyx mori, Comparative Toxicogenomics Database, MeSH D008294

Malathion results in decreased activity of protein:
- APEH (PMID 26778207)
